A logical model

, ERG, JUN, NF_kB, p38, TCF}; level 1 if active inputs are exactly {E2F1, ERG, JUN, NF_kB, p38, TCF, mTORC1}; level 1 if active inputs are exactly {E2F1, ERG, JUN, NF_kB, p38, TCF, AR_ERG}; level 1 if active inputs are exactly {E2F1, ERG, JUN, NF_kB, p38, TCF, AR_ERG, mTORC1}; level 1 if active inputs are exactly {E2F1, ERG, JUN, NF_kB, p38, SHH}; level 1 if active inputs are exactly {E2F1, ERG, JUN, NF_kB, p38, SHH, mTORC1}; level 1 if active inputs are exactly {E2F1, ERG, JUN, NF_kB, p38, SHH, AR_ERG}; level 1 if active inputs are exactly {E2F1, ERG, JUN, NF_kB, p38, SHH, AR_ERG, mTORC1}; level 1 if active inputs are exactly {E2F1, ERG, JUN, NF_kB, p38, SHH, TCF}; level 1 if active inputs are exactly {E2F1, ERG, JUN, NF_kB, p38, SHH, TCF, mTORC1}; level 1 if active inputs are exactly {E2F1, ERG, JUN, NF_kB, p38, SHH, TCF, AR_ERG}; level 1 if active inputs are exactly {E2F1, ERG, JUN, NF_kB, p38, SHH, TCF, AR_ERG, mTORC1}; level 1 if active inputs are exactly {E2F1, ERG, JUN, GLI}; level 1 if active inputs are exactly {E2F1, ERG, JUN, GLI, mTORC1}; level 1 if active inputs are exactly {E2F1, ERG, JUN, GLI, AR_ERG}; level 1 if active inputs are exactly {E2F1, ERG, JUN, GLI, AR_ERG, mTORC1}; level 1 if active inputs are exactly {E2F1, ERG, JUN, GLI, TCF}; level 1 if active inputs are exactly {E2F1, ERG, JUN, GLI, TCF, mTORC1}; level 1 if active inputs are exactly {E2F1, ERG, JUN, GLI, TCF, AR_ERG}; level 1 if active inputs are exactly {E2F1, ERG, JUN, GLI, TCF, AR_ERG, mTORC1}; level 1 if active inputs are exactly {E2F1, ERG, JUN, GLI, SHH}; level 1 if active inputs are exactly {E2F1, ERG, JUN, GLI, SHH, mTORC1}; level 1 if active inputs are exactly {E2F1, ERG, JUN, GLI, SHH, AR_ERG}; level 1 if active inputs are exactly {E2F1, ERG, JUN, GLI, SHH, AR_ERG, mTORC1}; level 1 if active inputs are exactly {E2F1, ERG, JUN, GLI, SHH, TCF}; level 1 if active inputs are exactly {E2F1, ERG, JUN, GLI, SHH, TCF, mTORC1}; level 1 if active inputs are exactly {E2F1, ERG, JUN, GLI, SHH, TCF, AR_ERG}; level 1 if active inputs are exactly {E2F1, ERG, JUN, GLI, SHH, TCF, AR_ERG, mTORC1}; level 1 if active inputs are exactly {E2F1, ERG, JUN, GLI, p38}; level 1 if active inputs are exactly {E2F1, ERG, JUN, GLI, p38, mTORC1}; level 1 if active inputs are exactly {E2F1, ERG, JUN, GLI, p38, AR_ERG}; level 1 if active inputs are exactly {E2F1, ERG, JUN, GLI, p38, AR_ERG, mTORC1}; level 1 if active inputs are exactly {E2F1, ERG, JUN, GLI, p38, TCF}; level 1 if active inputs are exactly {E2F1, ERG, JUN, GLI, p38, TCF, mTORC1}; level 1 if active inputs are exactly {E2F1, ERG, JUN, GLI, p38, TCF, AR_ERG}; level 1 if active inputs are exactly {E2F1, ERG, JUN, GLI, p38, TCF, AR_ERG, mTORC1}; level 1 if active inputs are exactly {E2F1, ERG, JUN, GLI, p38, SHH}; level 1 if active inputs are exactly {E2F1, ERG, JUN, GLI, p38, SHH, mTORC1}; level 1 if active inputs are exactly {E2F1, ERG, JUN, GLI, p38, SHH, AR_ERG}; level 1 if active inputs are exactly {E2F1, ERG, JUN, GLI, p38, SHH, AR_ERG, mTORC1}; level 1 if active inputs are exactly {E2F1, ERG, JUN, GLI, p38, SHH, TCF}; level 1 if active inputs are exactly {E2F1, ERG, JUN, GLI, p38, SHH, TCF, mTORC1}; level 1 if active inputs are exactly {E2F1, ERG, JUN, GLI, p38, SHH, TCF, AR_ERG}; level 1 if active inputs are exactly {E2F1, ERG, JUN, GLI, p38, SHH, TCF, AR_ERG, mTORC1}; level 1 if active inputs are exactly {E2F1, ERG, JUN, GLI, NF_kB}; level 1 if active inputs are exactly {E2F1, ERG, JUN, GLI, NF_kB, mTORC1}; level 1 if active inputs are exactly {E2F1, ERG, JUN, GLI, NF_kB, AR_ERG}; level 1 if active inputs are exactly {E2F1, ERG, JUN, GLI, NF_kB, AR_ERG, mTORC1}; level 1 if active inputs are exactly {E2F1, ERG, JUN, GLI, NF_kB, TCF}; level 1 if active inputs are exactly {E2F1, ERG, JUN, GLI, NF_kB, TCF, mTORC1}; level 1 if active inputs are exactly {E2F1, ERG, JUN, GLI, NF_kB, TCF, AR_ERG}; level 1 if active inputs are exactly {E2F1, ERG, JUN, GLI, NF_kB, TCF, AR_ERG, mTORC1}; level 1 if active inputs are exactly {E2F1, ERG, JUN, GLI, NF_kB, SHH}; level 1 if active inputs are exactly {E2F1, ERG, JUN, GLI, NF_kB, SHH, mTORC1}; level 1 if active inputs are exactly {E2F1, ERG, JUN, GLI, NF_kB, SHH, AR_ERG}; level 1 if active inputs are exactly {E2F1, ERG, JUN, GLI, NF_kB, SHH, AR_ERG, mTORC1}; level 1 if active inputs are exactly {E2F1, ERG, JUN, GLI, NF_kB, SHH, TCF}; level 1 if active inputs are exactly {E2F1, ERG, JUN, GLI, NF_kB, SHH, TCF, mTORC1}; level 1 if active inputs are exactly {E2F1, ERG, JUN, GLI, NF_kB, SHH, TCF, AR_ERG}; level 1 if active inputs are exactly {E2F1, ERG, JUN, GLI, NF_kB, SHH, TCF, AR_ERG, mTORC1}; level 1 if active inputs are exactly {E2F1, ERG, JUN, GLI, NF_kB, p38}; level 1 if active inputs are exactly {E2F1, ERG, JUN, GLI, NF_kB, p38, mTORC1}; level 1 if active inputs are exactly {E2F1, ERG, JUN, GLI, NF_kB, p38, AR_ERG}; level 1 if active inputs are exactly {E2F1, ERG, JUN, GLI, NF_kB, p38, AR_ERG, mTORC1}; level 1 if active inputs are exactly {E2F1, ERG, JUN, GLI, NF_kB, p38, TCF}; level 1 if active inputs are exactly {E2F1, ERG, JUN, GLI, NF_kB, p38, TCF, mTORC1}; level 1 if active inputs are exactly {E2F1, ERG, JUN, GLI, NF_kB, p38, TCF, AR_ERG}; level 1 if active inputs are exactly {E2F1, ERG, JUN, GLI, NF_kB, p38, TCF, AR_ERG, mTORC1}; level 1 if active inputs are exactly {E2F1, ERG, JUN, GLI, NF_kB, p38, SHH}; level 1 if active inputs are exactly {E2F1, ERG, JUN, GLI, NF_kB, p38, SHH, mTORC1}; level 1 if active inputs are exactly {E2F1, ERG, JUN, GLI, NF_kB, p38, SHH, AR_ERG}; level 1 if active inputs are exactly {E2F1, ERG, JUN, GLI, NF_kB, p38, SHH, AR_ERG, mTORC1}; level 1 if active inputs are exactly {E2F1, ERG, JUN, GLI, NF_kB, p38, SHH, TCF}; level 1 if active inputs are exactly {E2F1, ERG, JUN, GLI, NF_kB, p38, SHH, TCF, mTORC1}; level 1 if active inputs are exactly {E2F1, ERG, JUN, GLI, NF_kB, p38, SHH, TCF, AR_ERG}; level 1 if active inputs are exactly {E2F1, ERG, JUN, GLI, NF_kB, p38, SHH, TCF, AR_ERG, mTORC1}; level 1 if active inputs are exactly {E2F1, ERG, FOS}; level 1 if active inputs are exactly {E2F1, ERG, FOS, mTORC1}; level 1 if active inputs are exactly {E2F1, ERG, FOS, AR_ERG}; level 1 if active inputs are exactly {E2F1, ERG, FOS, AR_ERG, mTORC1}; level 1 if active inputs are exactly {E2F1, ERG, FOS, TCF}; level 1 if active inputs are exactly {E2F1, ERG, FOS, TCF, mTORC1}; level 1 if active inputs are exactly {E2F1, ERG, FOS, TCF, AR_ERG}; level 1 if active inputs are exactly {E2F1, ERG, FOS, TCF, AR_ERG, mTORC1}; level 1 if active inputs are exactly {E2F1, ERG, FOS, SHH}; level 1 if active inputs are exactly {E2F1, ERG, FOS, SHH, mTORC1}; level 1 if active inputs are exactly {E2F1, ERG, FOS, SHH, AR_ERG}; level 1 if active inputs are exactly {E2F1, ERG, FOS, SHH, AR_ERG, mTORC1}; level 1 if active inputs are exactly {E2F1, ERG, FOS, SHH, TCF}; level 1 if active inputs are exactly {E2F1, ERG, FOS, SHH, TCF, mTORC1}; level 1 if active inputs are exactly {E2F1, ERG, FOS, SHH, TCF, AR_ERG}; level 1 if active inputs are exactly {E2F1, ERG, FOS, SHH, TCF, AR_ERG, mTORC1}; level 1 if active inputs are exactly {E2F1, ERG, FOS, p38}; level 1 if active inputs are exactly {E2F1, ERG, FOS, p38, mTORC1}; level 1 if active inputs are exactly {E2F1, ERG, FOS, p38, AR_ERG}; level 1 if active inputs are exactly {E2F1, ERG, FOS, p38, AR_ERG, mTORC1}; level 1 if active inputs are exactly {E2F1, ERG, FOS, p38, TCF}; level 1 if active inputs are exactly {E2F1, ERG, FOS, p38, TCF, mTORC1}; level 1 if active inputs are exactly {E2F1, ERG, FOS, p38, TCF, AR_ERG}; level 1 if active inputs are exactly {E2F1, ERG, FOS, p38, TCF, AR_ERG, mTORC1}; level 1 if active inputs are exactly {E2F1, ERG, FOS, p38, SHH}; level 1 if active inputs are exactly {E2F1, ERG, FOS, p38, SHH, mTORC1}; level 1 if active inputs are exactly {E2F1, ERG, FOS, p38, SHH, AR_ERG}; level 1 if active inputs are exactly {E2F1, ERG, FOS, p38, SHH, AR_ERG, mTORC1}; level 1 if active inputs are exactly {E2F1, ERG, FOS, p38, SHH, TCF}; level 1 if active inputs are exactly {E2F1, ERG, FOS, p38, SHH, TCF, mTORC1}; level 1 if active inputs are exactly {E2F1, ERG, FOS, p38, SHH, TCF, AR_ERG}; level 1 if active inputs are exactly {E2F1, ERG, FOS, p38, SHH, TCF, AR_ERG, mTORC1}; level 1 if active inputs are exactly {E2F1, ERG, FOS, NF_kB}; level 1 if active inputs are exactly {E2F1, ERG, FOS, NF_kB, mTORC1}; level 1 if active inputs are exactly {E2F1, ERG, FOS, NF_kB, AR_ERG}; level 1 if active inputs are exactly {E2F1, ERG, FOS, NF_kB, AR_ERG, mTORC1}; level 1 if active inputs are exactly {E2F1, ERG, FOS, NF_kB, TCF}; level 1 if active inputs are exactly {E2F1, ERG, FOS, NF_kB, TCF, mTORC1}; level 1 if active inputs are exactly {E2F1, ERG, FOS, NF_kB, TCF, AR_ERG}; level 1 if active inputs are exactly {E2F1, ERG, FOS, NF_kB, TCF, AR_ERG, mTORC1}; level 1 if active inputs are exactly {E2F1, ERG, FOS, NF_kB, SHH}; level 1 if active inputs are exactly {E2F1, ERG, FOS, NF_kB, SHH, mTORC1}; level 1 if active inputs are exactly {E2F1, ERG, FOS, NF_kB, SHH, AR_ERG}; level 1 if active inputs are exactly {E2F1, ERG, FOS, NF_kB, SHH, AR_ERG, mTORC1}; level 1 if active inputs are exactly {E2F1, ERG, FOS, NF_kB, SHH, TCF}; level 1 if active inputs are exactly {E2F1, ERG, FOS, NF_kB, SHH, TCF, mTORC1}; level 1 if active inputs are exactly {E2F1, ERG, FOS, NF_kB, SHH, TCF, AR_ERG}; level 1 if active inputs are exactly {E2F1, ERG, FOS, NF_kB, SHH, TCF, AR_ERG, mTORC1}; level 1 if active inputs are exactly {E2F1, ERG, FOS, NF_kB, p38}; level 1 if active inputs are exactly {E2F1, ERG, FOS, NF_kB, p38, mTORC1}; level 1 if active inputs are exactly {E2F1, ERG, FOS, NF_kB, p38, AR_ERG}; level 1 if active inputs are exactly {E2F1, ERG, FOS, NF_kB, p38, AR_ERG, mTORC1}; level 1 if active inputs are exactly {E2F1, ERG, FOS, NF_kB, p38, TCF}; level 1 if active inputs are exactly {E2F1, ERG, FOS, NF_kB, p38, TCF, mTORC1}; level 1 if active inputs are exactly {E2F1, ERG, FOS, NF_kB, p38, TCF, AR_ERG}; level 1 if active inputs are exactly {E2F1, ERG, FOS, NF_kB, p38, TCF, AR_ERG, mTORC1}; level 1 if active inputs are exactly {E2F1, ERG, FOS, NF_kB, p38, SHH}; level 1 if active inputs are exactly {E2F1, ERG, FOS, NF_kB, p38, SHH, mTORC1}; level 1 if active inputs are exactly {E2F1, ERG, FOS, NF_kB, p38, SHH, AR_ERG}; level 1 if active inputs are exactly {E2F1, ERG, FOS, NF_kB, p38, SHH, AR_ERG, mTORC1}; level 1 if active inputs are exactly {E2F1, ERG, FOS, NF_kB, p38, SHH, TCF}; level 1 if active inputs are exactly {E2F1, ERG, FOS, NF_kB, p38, SHH, TCF, mTORC1}; level 1 if active inputs are exactly {E2F1, ERG, FOS, NF_kB, p38, SHH, TCF, AR_ERG}; level 1 if active inputs are exactly {E2F1, ERG, FOS, NF_kB, p38, SHH, TCF, AR_ERG, mTORC1}; level 1 if active inputs are exactly {E2F1, ERG, FOS, GLI}; level 1 if active inputs are exactly {E2F1, ERG, FOS, GLI, mTORC1}; level 1 if active inputs are exactly {E2F1, ERG, FOS, GLI, AR_ERG}; level 1 if active inputs are exactly {E2F1, ERG, FOS, GLI, AR_ERG, mTORC1}; level 1 if active inputs are exactly {E2F1, ERG, FOS, GLI, TCF}; level 1 if active inputs are exactly {E2F1, ERG, FOS, GLI, TCF, mTORC1}; level 1 if active inputs are exactly {E2F1, ERG, FOS, GLI, TCF, AR_ERG}; level 1 if active inputs are exactly {E2F1, ERG, FOS, GLI, TCF, AR_ERG, mTORC1}; level 1 if active inputs are exactly {E2F1, ERG, FOS, GLI, SHH}; level 1 if active inputs are exactly {E2F1, ERG, FOS, GLI, SHH, mTORC1}; level 1 if active inputs are exactly {E2F1, ERG, FOS, GLI, SHH, AR_ERG}; level 1 if active inputs are exactly {E2F1, ERG, FOS, GLI, SHH, AR_ERG, mTORC1}; level 1 if active inputs are exactly {E2F1, ERG, FOS, GLI, SHH, TCF}; level 1 if active inputs are exactly {E2F1, ERG, FOS, GLI, SHH, TCF, mTORC1}; level 1 if active inputs are exactly {E2F1, ERG, FOS, GLI, SHH, TCF, AR_ERG}; level 1 if active inputs are exactly {E2F1, ERG, FOS, GLI, SHH, TCF, AR_ERG, mTORC1}; level 1 if active inputs are exactly {E2F1, ERG, FOS, GLI, p38}; level 1 if active inputs are exactly {E2F1, ERG, FOS, GLI, p38, mTORC1}; level 1 if active inputs are exactly {E2F1, ERG, FOS, GLI, p38, AR_ERG}; level 1 if active inputs are exactly {E2F1, ERG, FOS, GLI, p38, AR_ERG, mTORC1}; level 1 if active inputs are exactly {E2F1, ERG, FOS, GLI, p38, TCF}; level 1 if active inputs are exactly {E2F1, ERG, FOS, GLI, p38, TCF, mTORC1}; level 1 if active inputs are exactly {E2F1, ERG, FOS, GLI, p38, TCF, AR_ERG}; level 1 if active inputs are exactly {E2F1, ERG, FOS, GLI, p38, TCF, AR_ERG, mTORC1}; level 1 if active inputs are exactly {E2F1, ERG, FOS, GLI, p38, SHH}; level 1 if active inputs are exactly {E2F1, ERG, FOS, GLI, p38, SHH, mTORC1}; level 1 if active inputs are exactly {E2F1, ERG, FOS, GLI, p38, SHH, AR_ERG}; level 1 if active inputs are exactly {E2F1, ERG, FOS, GLI, p38, SHH, AR_ERG, mTORC1}; level 1 if active inputs are exactly {E2F1, ERG, FOS, GLI, p38, SHH, TCF}; level 1 if active inputs are exactly {E2F1, ERG, FOS, GLI, p38, SHH, TCF, mTORC1}; level 1 if active inputs are exactly {E2F1, ERG, FOS, GLI, p38, SHH, TCF, AR_ERG}; level 1 if active inputs are exactly {E2F1, ERG, FOS, GLI, p38, SHH, TCF, AR_ERG, mTORC1}; level 1 if active inputs are exactly {E2F1, ERG, FOS, GLI, NF_kB}; level 1 if active inputs are exactly {E2F1, ERG, FOS, GLI, NF_kB, mTORC1}; level 1 if active inputs are exactly {E2F1, ERG, FOS, GLI, NF_kB, AR_ERG}; level 1 if active inputs are exactly {E2F1, ERG, FOS, GLI, NF_kB, AR_ERG, mTORC1}; level 1 if active inputs are exactly {E2F1, ERG, FOS, GLI, NF_kB, TCF}; level 1 if active inputs are exactly {E2F1, ERG, FOS, GLI, NF_kB, TCF, mTORC1}; level 1 if active inputs are exactly {E2F1, ERG, FOS, GLI, NF_kB, TCF, AR_ERG}; level 1 if active inputs are exactly {E2F1, ERG, FOS, GLI, NF_kB, TCF, AR_ERG, mTORC1}; level 1 if active inputs are exactly {E2F1, ERG, FOS, GLI, NF_kB, SHH}; level 1 if active inputs are exactly {E2F1, ERG, FOS, GLI, NF_kB, SHH, mTORC1}; level 1 if active inputs are exactly {E2F1, ERG, FOS, GLI, NF_kB, SHH, AR_ERG}; level 1 if active inputs are exactly {E2F1, ERG, FOS, GLI, NF_kB, SHH, AR_ERG, mTORC1}; level 1 if active inputs are exactly {E2F1, ERG, FOS, GLI, NF_kB, SHH, TCF}; level 1 if active inputs are exactly {E2F1, ERG, FOS, GLI, NF_kB, SHH, TCF, mTORC1}; level 1 if active inputs are exactly {E2F1, ERG, FOS, GLI, NF_kB, SHH, TCF, AR_ERG}; level 1 if active inputs are exactly {E2F1, ERG, FOS, GLI, NF_kB, SHH, TCF, AR_ERG, mTORC1}; level 1 if active inputs are exactly {E2F1, ERG, FOS, GLI, NF_kB, p38}; level 1 if active inputs are exactly {E2F1, ERG, FOS, GLI, NF_kB, p38, mTORC1}; level 1 if active inputs are exactly {E2F1, ERG, FOS, GLI, NF_kB, p38, AR_ERG}; level 1 if active inputs are exactly {E2F1, ERG, FOS, GLI, NF_kB, p38, AR_ERG, mTORC1}; level 1 if active inputs are exactly {E2F1, ERG, FOS, GLI, NF_kB, p38, TCF}; level 1 if active inputs are exactly {E2F1, ERG, FOS, GLI, NF_kB, p38, TCF, mTORC1}; level 1 if active inputs are exactly {E2F1, ERG, FOS, GLI, NF_kB, p38, TCF, AR_ERG}; level 1 if active inputs are exactly {E2F1, ERG, FOS, GLI, NF_kB, p38, TCF, AR_ERG, mTORC1}; level 1 if active inputs are exactly {E2F1, ERG, FOS, GLI, NF_kB, p38, SHH}; level 1 if active inputs are exactly {E2F1, ERG, FOS, GLI, NF_kB, p38, SHH, mTORC1}; level 1 if active inputs are exactly {E2F1, ERG, FOS, GLI, NF_kB, p38, SHH, AR_ERG}; level 1 if active inputs are exactly {E2F1, ERG, FOS, GLI, NF_kB, p38, SHH, AR_ERG, mTORC1}; level 1 if active inputs are exactly {E2F1, ERG, FOS, GLI, NF_kB, p38, SHH, TCF}; level 1 if active inputs are exactly {E2F1, ERG, FOS, GLI, NF_kB, p38, SHH, TCF, mTORC1}; level 1 if active inputs are exactly {E2F1, ERG, FOS, GLI, NF_kB, p38, SHH, TCF, AR_ERG}; level 1 if active inputs are exactly {E2F1, ERG, FOS, GLI, NF_kB, p38, SHH, TCF, AR_ERG, mTORC1}; level 1 if active inputs are exactly {E2F1, ERG, FOS, JUN}; level 1 if active inputs are exactly {E2F1, ERG, FOS, JUN, mTORC1}; level 1 if active inputs are exactly {E2F1, ERG, FOS, JUN, AR_ERG}; level 1 if active inputs are exactly {E2F1, ERG, FOS, JUN, AR_ERG, mTORC1}; level 1 if active inputs are exactly {E2F1, ERG, FOS, JUN, TCF}; level 1 if active inputs are exactly {E2F1, ERG, FOS, JUN, TCF, mTORC1}; level 1 if active inputs are exactly {E2F1, ERG, FOS, JUN, TCF, AR_ERG}; level 1 if active inputs are exactly {E2F1, ERG, FOS, JUN, TCF, AR_ERG, mTORC1}; level 1 if active inputs are exactly {E2F1, ERG, FOS, JUN, SHH}; level 1 if active inputs are exactly {E2F1, ERG, FOS, JUN, SHH, mTORC1}; level 1 if active inputs are exactly {E2F1, ERG, FOS, JUN, SHH, AR_ERG}; level 1 if active inputs are exactly {E2F1, ERG, FOS, JUN, SHH, AR_ERG, mTORC1}; level 1 if active inputs are exactly {E2F1, ERG, FOS, JUN, SHH, TCF}; level 1 if active inputs are exactly {E2F1, ERG, FOS, JUN, SHH, TCF, mTORC1}; level 1 if active inputs are exactly {E2F1, ERG, FOS, JUN, SHH, TCF, AR_ERG}; level 1 if active inputs are exactly {E2F1, ERG, FOS, JUN, SHH, TCF, AR_ERG, mTORC1}; level 1 if active inputs are exactly {E2F1, ERG, FOS, JUN, p38}; level 1 if active inputs are exactly {E2F1, ERG, FOS, JUN, p38, mTORC1}; level 1 if active inputs are exactly {E2F1, ERG, FOS, JUN, p38, AR_ERG}; level 1 if active inputs are exactly {E2F1, ERG, FOS, JUN, p38, AR_ERG, mTORC1}; level 1 if active inputs are exactly {E2F1, ERG, FOS, JUN, p38, TCF}; level 1 if active inputs are exactly {E2F1, ERG, FOS, JUN, p38, TCF, mTORC1}; level 1 if active inputs are exactly {E2F1, ERG, FOS, JUN, p38, TCF, AR_ERG}; level 1 if active inputs are exactly {E2F1, ERG, FOS, JUN, p38, TCF, AR_ERG, mTORC1}; level 1 if active inputs are exactly {E2F1, ERG, FOS, JUN, p38, SHH}; level 1 if active inputs are exactly {E2F1, ERG, FOS, JUN, p38, SHH, mTORC1}; level 1 if active inputs are exactly {E2F1, ERG, FOS, JUN, p38, SHH, AR_ERG}; level 1 if active inputs are exactly {E2F1, ERG, FOS, JUN, p38, SHH, AR_ERG, mTORC1}; level 1 if active inputs are exactly {E2F1, ERG, FOS, JUN, p38, SHH, TCF}; level 1 if active inputs are exactly {E2F1, ERG, FOS, JUN, p38, SHH, TCF, mTORC1}; level 1 if active inputs are exactly {E2F1, ERG, FOS, JUN, p38, SHH, TCF, AR_ERG}; level 1 if active inputs are exactly {E2F1, ERG, FOS, JUN, p38, SHH, TCF, AR_ERG, mTORC1}; level 1 if active inputs are exactly {E2F1, ERG, FOS, JUN, NF_kB}; level 1 if active inputs are exactly {E2F1, ERG, FOS, JUN, NF_kB, mTORC1}; level 1 if active inputs are exactly {E2F1, ERG, FOS, JUN, NF_kB, AR_ERG}; level 1 if active inputs are exactly {E2F1, ERG, FOS, JUN, NF_kB, AR_ERG, mTORC1}; level 1 if active inputs are exactly {E2F1, ERG, FOS, JUN, NF_kB, TCF}; level 1 if active inputs are exactly {E2F1, ERG, FOS, JUN, NF_kB, TCF, mTORC1}; level 1 if active inputs are exactly {E2F1, ERG, FOS, JUN, NF_kB, TCF, AR_ERG}; level 1 if active inputs are exactly {E2F1, ERG, FOS, JUN, NF_kB, TCF, AR_ERG, mTORC1}; level 1 if active inputs are exactly {E2F1, ERG, FOS, JUN, NF_kB, SHH}; level 1 if active inputs are exactly {E2F1, ERG, FOS, JUN, NF_kB, SHH, mTORC1}; level 1 if active inputs are exactly {E2F1, ERG, FOS, JUN, NF_kB, SHH, AR_ERG}; level 1 if active inputs are exactly {E2F1, ERG, FOS, JUN, NF_kB, SHH, AR_ERG, mTORC1}; level 1 if active inputs are exactly {E2F1, ERG, FOS, JUN, NF_kB, SHH, TCF}; level 1 if active inputs are exactly {E2F1, ERG, FOS, JUN, NF_kB, SHH, TCF, mTORC1}; level 1 if active inputs are exactly {E2F1, ERG, FOS, JUN, NF_kB, SHH, TCF, AR_ERG}; level 1 if active inputs are exactly {E2F1, ERG, FOS, JUN, NF_kB, SHH, TCF, AR_ERG, mTORC1}; level 1 if active inputs are exactly {E2F1, ERG, FOS, JUN, NF_kB, p38}; level 1 if active inputs are exactly {E2F1, ERG, FOS, JUN, NF_kB, p38, mTORC1}; level 1 if active inputs are exactly {E2F1, ERG, FOS, JUN, NF_kB, p38, AR_ERG}; level 1 if active inputs are exactly {E2F1, ERG, FOS, JUN, NF_kB, p38, AR_ERG, mTORC1}; level 1 if active inputs are exactly {E2F1, ERG, FOS, JUN, NF_kB, p38, TCF}; level 1 if active inputs are exactly {E2F1, ERG, FOS, JUN, NF_kB, p38, TCF, mTORC1}; level 1 if active inputs are exactly

This is defaultID (GINsim logical model, repository sybila/biodivine-boolean-models). (part 13 of 16)